# lin-44
Organism: Caenorhabditis elegans
Protein name: Abnormal cell lineage protein 44

Receptors in cell-cell communication lists:
1. cam-1 (Tyrosine-protein kinase receptor cam-1): listed by Armingol 2022; Wnt signaling; secreted; Wnt to Wnt-Receptor (Antagonistic activity); literature supported
2. cfz-2 (Frizzled-2): listed by Armingol 2022; Wnt signaling; secreted; Wnt to Frizzled; literature supported
3. lin-17: listed by Armingol 2022; Wnt signaling; secreted; Wnt to Frizzled; literature supported
4. lin-18 (Inactive tyrosine-protein kinase RYK): listed by Armingol 2022; Wnt signaling; secreted; Wnt to Ryk/Derailed; literature supported
5. mig-1: listed by Armingol 2022; Wnt signaling; secreted; Wnt to Frizzled; literature supported
6. mom-5 (Protein mom-5): listed by Armingol 2022; Wnt signaling; secreted; Wnt to Frizzled; literature supported
7. vang-1: listed by Armingol 2022; Wnt signaling; secreted; Wnt to Complex with Frizzled (Antagonistic effect); literature supported